Left side:
- (3R)-hydroxy-(7Z,10Z,13Z)-hexadecatrienoyl-CoA [(3R,7Z,10Z,13Z)-3-hydroxyhexadecatrienoyl-CoA(4−)]: CHEBI:233793; formula C37H56N7O18P3S, charge -4; SMILES CC/C=C\C/C=C\C/C=C\CCC[C@@H](O)CC(=O)SCCNC(=O)CCNC(=O)[C@H](O)C(C)(C)COP(=O)([O-])OP(=O)([O-])OC[C@H]1O[C@@H](n2cnc3c(N)ncnc32)[C@H](O)[C@@H]1OP(=O)([O-])[O-]
- NAD(+) [NAD(1−)]: CHEBI:57540; formula C21H26N7O14P2, charge -1; SMILES NC(=O)c1ccc[n+]([C@@H]2O[C@H](COP(=O)([O-])OP(=O)([O-])OC[C@H]3O[C@@H](n4cnc5c(N)ncnc54)[C@H](O)[C@@H]3O)[C@@H](O)[C@H]2O)c1
Right side:
- 3-oxo-(7Z,10Z,13Z)-hexadecatrienoyl-CoA [3-oxo-(7Z,10Z,13Z)-hexadecatrienoyl-CoA(4−)]: CHEBI:233794; formula C37H54N7O18P3S, charge -4; SMILES CC/C=C\C/C=C\C/C=C\CCCC(=O)CC(=O)SCCNC(=O)CCNC(=O)[C@H](O)C(C)(C)COP(=O)([O-])OP(=O)([O-])OC[C@H]1O[C@@H](n2cnc3c(N)ncnc32)[C@H](O)[C@@H]1OP(=O)([O-])[O-]
- NADH [NADH(2−)]: CHEBI:57945; formula C21H27N7O14P2, charge -2; SMILES NC(=O)C1=CN([C@@H]2O[C@H](COP(=O)([O-])OP(=O)([O-])OC[C@H]3O[C@@H](n4cnc5c(N)ncnc54)[C@H](O)[C@@H]3O)[C@@H](O)[C@H]2O)C=CC1
- H(+) [hydron]: CHEBI:15378; formula H, charge 1; SMILES [H+]
Reaction SMILES (left to right): CC/C=C\C/C=C\C/C=C\CCC[C@@H](O)CC(=O)SCCNC(=O)CCNC(=O)[C@H](O)C(C)(C)COP(=O)([O-])OP(=O)([O-])OC[C@H]1O[C@@H](N2C=NC3=C2N=CN=C3N)[C@H](O)[C@@H]1OP(=O)([O-])[O-].NC(=O)C1=CC=C[N+]([C@@H]2O[C@H](COP(=O)([O-])OP(=O)([O-])OC[C@H]3O[C@@H](N4C=NC5=C4N=CN=C5N)[C@H](O)[C@@H]3O)[C@@H](O)[C@H]2O)=C1>>CC/C=C\C/C=C\C/C=C\CCCC(=O)CC(=O)SCCNC(=O)CCNC(=O)[C@H](O)C(C)(C)COP(=O)([O-])OP(=O)([O-])OC[C@H]1O[C@@H](N2C=NC3=C2N=CN=C3N)[C@H](O)[C@@H]1OP(=O)([O-])[O-].NC(=O)C1=CN([C@@H]2O[C@H](COP(=O)([O-])OP(=O)([O-])OC[C@H]3O[C@@H](N4C=NC5=C4N=CN=C5N)[C@H](O)[C@@H]3O)[C@@H](O)[C@H]2O)C=CC1.[H+]
Status: preliminary, chemically balanced.

Enzymes curated in Swiss-Prot (3 proteins, 3 organisms):
- Homo sapiens (Human): HSD17B4, Peroxisomal multifunctional enzyme type 2 (P51659; physiological direction left-to-right; curator inference; PMID:15060085)
- Mus musculus (Mouse): Hsd17b4, Peroxisomal multifunctional enzyme type 2 (P51660; physiological direction left-to-right; by similarity)
- Rattus norvegicus (Rat): Hsd17b4, Peroxisomal multifunctional enzyme type 2 (P97852; physiological direction left-to-right; by similarity)

Literature: PMID:35951481

These participants make up RHEA:84815: (3R)-hydroxy-(7Z,10Z,13Z)-hexadecatrienoyl-CoA + NAD(+) = 3-oxo-(7Z,10Z,13Z)-hexadecatrienoyl-CoA + NADH + H(+)
Comment: Inferred from experimental evidence in parent RHEA:78935.
Specific form of: a long-chain (3R)-hydroxyacyl-CoA + NAD(+) = a long-chain 3-oxo-fatty acyl-CoA + NADH + H(+) (RHEA:78935)
